Asap1 isoform, mouse
Organism: Mus musculus
Type: Gene Ontology causal activity model

Activities:
1. activity of Asap1 [direct assay: PMID 9819391]
   occurs in: cytosol [PMID 9819391]

2. activity of Asap1 [direct assay: PMID 9819391]
   occurs in: plasma membrane [PMID 9819391]

3. GTPase activator activity, enabled by Asap1 [enzymatic activity assay: PMID 9819391]

4. SH3 domain binding, enabled by Asap1 [direct assay: PMID 9819391]

Gene products: Asap1